Reaction: NADH (MNXM10) + D-glucono-1,5-lactone (MNXM1369177) = NAD(+) (MNXM8) + a D-threo-aldose (MNXM93321)
Not balanced or not checked.
Compounds:
- NADH (MNXM10; chebi:57945), C21H27N7O14P2, charge -2, SMILES NC(=O)C1=CN([C@@H]2O[C@H](COP(=O)([O-])OP(=O)([O-])OC[C@H]3O[C@@H](N4C=NC5=C4N=CN=C5N)[C@H](O)[C@@H]3O)[C@@H](O)[C@H]2O)C=CC1
- D-glucono-1,5-lactone (MNXM1369177; chebi:16217), C6H10O6, charge 0, SMILES O=C1O[C@H](CO)[C@@H](O)[C@H](O)[C@H]1O
- NAD(+) (MNXM8; chebi:57540), C21H26N7O14P2, charge -1, SMILES NC(=O)C1=CC=C[N+]([C@@H]2O[C@H](COP(=O)([O-])OP(=O)([O-])OC[C@H]3O[C@@H](N4C=NC5=C4N=CN=C5N)[C@H](O)[C@@H]3O)[C@@H](O)[C@H]2O)=C1
- a D-threo-aldose (MNXM93321; chebi:27378), C5H9O5*, charge 0, SMILES [*]C1OC(O)[C@@H](O)[C@H](O)C1O

The same reaction in each source database:
- ModelSEED: NAD + D-threo-Aldose = NADH + H+ + Gluconolactone

Names: D-threo-aldose:NAD+ 1-oxidoreductase; R07148; D-threo-aldose 1-dehydrogenase
EC numbers: 1.1.1.122 (D-threo-aldose 1-dehydrogenase)
Source identifiers: ModelSEED rxn04946
MetaNetX MNXR134783
